# methylphosphonate degradation complex

Organism: Escherichia coli K-12

## Reactions catalysed
Methylphosphonate + Adenosine triphosphate => Adenine + α-D-Ribose 1-methylphosphonate 5-triphosphate

## Subunits
PhnL subunit of methylphosphonate degradation complex (phnL, UniProt P16679), EC 2.7.8.37. Together with PhnG, PhnH and PhnI is required for the transfer of the ribose triphosphate moiety from ATP to methyl phosphonate.
PhnH subunit of methylphosphonate degradation complex (phnH, UniProt P16686), EC 2.7.8.37. Together with PhnG, PhnI and PhnL is required for the transfer of the ribose triphosphate moiety from ATP to methyl phosphonate.
PhnG subunit of methylphosphonate degradation complex (phnG, UniProt P16685), EC 2.7.8.37. Together with PhnH, PhnI and PhnL is required for the transfer of the ribose triphosphate moiety from ATP to methyl phosphonate.
PhnI subunit of methylphosphonate degradation complex (phnI, UniProt P16687), EC 2.7.8.37. Together with PhnG, PhnH and PhnL is required for the transfer of the ribose triphosphate moiety from ATP to methyl phosphonate. PhnI alone has nucleosidase activity, catalyzing the hydrolysis of ATP or GTP forming alpha-D-ribose 5-triphosphate and adenine or guanine, respectively.